A lipid-related gene of Homo sapiens (LIPID MAPS Proteome Database).

EC Number: 2.3.1.26
Summary: Summary:This gene is a member of a small family of acyl coenzyme A:cholesterol acyltransferases. The gene encodes a membrane-bound enzyme localized in the endoplasmic reticulum that produces intracellular cholesterol esters from long-chain fatty acyl CoA and cholesterol. The cholesterol esters are then stored as cytoplasmic lipid droplets inside the cell. The enzyme is implicated in cholesterol absorption in the intestine and in the assembly and secretion of apolipoprotein B-containing lipoproteins such as very low density lipoprotein (VLDL). Several alternatively spliced transcript variants of this gene have been described, but their full-length nature is not known. [provided by RefSeq, Jul 2008]
Catalytic Activity: Acyl-CoA + cholesterol = CoA + cholesterol ester.
Function: Plays a role in lipoprotein assembly and dietary cholesterol absorption. In addition to its acyltransferase activity, it may act as a ligase. May provide cholesteryl esters for lipoprotein secretion from hepatocytes and intestinal mucosa.
Similarity: Belongs to the membrane-bound acyltransferase family. Sterol o-acyltransferase subfamily.
Subcellular Location: Endoplasmic reticulum membrane; Multi-pass membrane protein.
Subunit: May form homo- or heterodimers.
Tissue Specificity: Expression seems confined in hepatocytes and enterocytes.
KEGG pathways: Steroid biosynthesis
GO function: cholesterol binding (IDA); cholesterol O-acyltransferase activity (IDA); fatty-acyl-CoA binding (IDA); transferase activity, transferring acyl groups (TAS)
GO process: cholesterol efflux (IMP); cholesterol esterification (IDA); cholesterol homeostasis (TAS); cholesterol metabolic process (IDA); intestinal cholesterol absorption (IC); macrophage derived foam cell differentiation (TAS); very-low-density lipoprotein particle assembly (IMP)
GO component: brush border (IDA); endoplasmic reticulum (IDA); endoplasmic reticulum membrane (IDA); integral component of membrane (IEA)
Domains: Membrane bound O-acyl transferase, MBOAT; Sterol O-acyltransferase, ACAT/DAG/ARE types

Together, these records describe SOAT2, sterol O-acyltransferase 2 (Homo sapiens).